iotrolan
Homo sapiens, Comparative Toxicogenomics Database, MeSH C033300

Effects on cell and tissue processes:
- iotrolan results in increased histamine secretion mediated by immunoglobulin, in Basophils, Cells, Cultured (PMID 9534695)
